# TLR4-RIPK3 signaling pathway
KEGG network element N01634, Homo sapiens
Type: Reference

Definition
TLR4 -> TICAM2 -> TICAM1 -> RIPK3

Steps
1) TLR4 activates TICAM2.
2) TICAM2 activates TICAM1.
3) TICAM1 activates RIPK3.

Genes
  TLR4; toll like receptor 4 (GeneID 7099)
  TICAM2; TIR domain containing adaptor molecule 2 (GeneID 353376)
  TICAM1; TIR domain containing adaptor molecule 1 (GeneID 148022)
  RIPK3; receptor interacting serine/threonine kinase 3 (GeneID 11035)

Network maps
  Necroptosis (nt06527)

Pathways
  Necroptosis (hsa04217)

References
  Dondelinger Y et al. An evolutionary perspective on the necroptotic pathway. Trends Cell Biol 26:721-32 (2016) doi:10.1016/j.tcb.2016.06.004
  Riebeling T et al. The role of RHIM in necroptosis. Biochem Soc Trans 50:1197-1205 (2022) doi:10.1042/BST20220535
